Organism: Homo sapiens

Regulation collected from pathway and interaction resources:
1. Signalling regulators without a cited paper, each acts on [this gene product]: TTN [PhosphoPoint]

Intercellular roles and location: intracellular

Target: KY
Identifier: Q8NBH2
Protein name: Kyphoscoliosis peptidase